deacetylcephalosporin-C acetyltransferase
Rhea reaction RHEA:23860

Enzyme classification: EC 2.3.1.175, deacetylcephalosporin-C acetyltransferase
Equation: deacetylcephalosporin C + acetyl-CoA = cephalosporin C + CoA
Participants:
- deacetylcephalosporin C [deacetylcephalosporin C(1−)]: CHEBI:58366; formula C14H18N3O7S, charge -1; SMILES [NH3+][C@H](CCCC(=O)N[C@@H]1C(=O)N2C(C(=O)[O-])=C(CO)CS[C@H]12)C(=O)[O-]
- acetyl-CoA [acetyl-CoA(4−)]: CHEBI:57288; formula C23H34N7O17P3S, charge -4; SMILES CC(=O)SCCNC(=O)CCNC(=O)[C@H](O)C(C)(C)COP(=O)([O-])OP(=O)([O-])OC[C@H]1O[C@@H](n2cnc3c(N)ncnc32)[C@H](O)[C@@H]1OP(=O)([O-])[O-]
- cephalosporin C [cephalosporin C(1−)]: CHEBI:57511; formula C16H20N3O8S, charge -1; SMILES CC(=O)OCC1=C(C(=O)[O-])N2C(=O)[C@@H](NC(=O)CCC[C@@H]([NH3+])C(=O)[O-])[C@H]2SC1
- CoA [coenzyme A(4−)]: CHEBI:57287; formula C21H32N7O16P3S, charge -4; SMILES CC(C)(COP(=O)([O-])OP(=O)([O-])OC[C@H]1O[C@@H](n2cnc3c(N)ncnc32)[C@H](O)[C@@H]1OP(=O)([O-])[O-])[C@@H](O)C(=O)NCCC(=O)NCCS
Reaction SMILES (left to right): [H][C@]12SCC(CO)=C(C(=O)[O-])N1C(=O)[C@H]2NC(=O)CCC[C@@H]([NH3+])C(=O)[O-].CC(=O)SCCNC(=O)CCNC(=O)[C@H](O)C(C)(C)COP(=O)([O-])OP(=O)([O-])OC[C@H]1O[C@@H](N2C=NC3=C2N=CN=C3N)[C@H](O)[C@@H]1OP(=O)([O-])[O-]>>[H][C@]12SCC(COC(C)=O)=C(C(=O)[O-])N1C(=O)[C@H]2NC(=O)CCC[C@@H]([NH3+])C(=O)[O-].CC(C)(COP(=O)([O-])OP(=O)([O-])OC[C@H]1O[C@@H](N2C=NC3=C2N=CN=C3N)[C@H](O)[C@@H]1OP(=O)([O-])[O-])[C@@H](O)C(=O)NCCC(=O)NCCS
Status: approved, chemically balanced.
Gene Ontology function: GO:0033813 deacetylcephalosporin-C acetyltransferase activity
Cross-references: MetaCyc 2.3.1.175-RXN; KEGG R03064

Enzymes curated in Swiss-Prot (1 proteins, 1 organisms):
- Hapsidospora chrysogena (Acremonium chrysogenum): CEFG, Acetyl-CoA--deacetylcephalosporin C acetyltransferase (P39058; experimental; PMID:1569032)

Literature: PMID:9895280, PMID:7847890, PMID:9421924, PMID:1632779, PMID:1368946, PMID:1569032
